MNXR174295: CMP-N-acylneuraminate N-acylneuraminohydrolase

Reaction: CMP (MNXM1103302) + CPD-1119 (MNXM507008) = a CMP-N-acyl-neuraminate (MNXM733195) + H2O (WATER)
Not balanced or not checked.
Compounds:
- CMP (MNXM1103302; chebi:60377), C9H12N3O8P, charge -2, SMILES NC1=NC(=O)N([C@@H]2O[C@H](COP(=O)([O-])[O-])[C@@H](O)[C@H]2O)C=C1
- CPD-1119 (MNXM507008; seedM:cpd22885), C10H15NO9*, charge -1, SMILES [*]C(=O)N[C@H]1[C@H]([C@H](O)[C@H](O)CO)OC(O)(C(=O)[O-])C[C@@H]1O
- a CMP-N-acyl-neuraminate (MNXM733195; metacycM:CPD-189), C19H26N4O16P*, charge -2, SMILES [*]C(=O)N[C@H]1[C@H]([C@H](O)[C@H](O)CO)OC(OP(=O)([O-])OC[C@H]2O[C@@H](N3C=CC(N)=NC3=O)[C@H](O)[C@@H]2O)(C(=O)[O-])C[C@@H]1O
- H2O (WATER; mnx:WATER), H2O, charge 0, SMILES [H]O[H]
EC numbers: 3.1.4.40 (CMP-N-acylneuraminate phosphodiesterase)

The same reaction in each source database:
- ModelSEED rxn17875 (CMP-N-acylneuraminate N-acylneuraminohydrolase; 3.1.4.40-RXN.c; CMP-N-acetylneuraminate hydrolase; CMP-N-acylneuraminate phosphodiesterase; CMP-N-acylneuraminic acid hydrolase; CMP-sialate hydrolase; CMP-sialic acid hydrolase; cytidine monophosphate-N-acetylneuraminic acid hydrolase; cytidine monophosphosialate hydrolase; cytidine monophosphosialic hydrolase): H2O + CPD-189 = CMP + H+ + CPD-1119
